# Deleted entry
EC 3.4.99.11
Class: Hydrolases > Acting on peptide bonds (peptidases) > Endopeptidases of unknown catalytic mechanism (sub-subclass is currently empty)

[Comment]
* Deleted entry: Streptomyces alkalophilic keratinase

[History]
* EC 3.4.99.11 created 1965 as EC 3.4.4.25, transferred 1972 to EC 3.4.99.11, deleted 1992
